Participants:
- rebaudioside A: CHEBI:145012; formula C44H70O23, charge 0; SMILES C=C1C[C@@]23CC[C@H]4[C@@](C)(CCC[C@@]4(C)C(=O)O[C@@H]4O[C@H](CO)[C@@H](O)[C@H](O)[C@H]4O)[C@@H]2CC[C@]1(O[C@@H]1O[C@H](CO)[C@@H](O)[C@H](O[C@@H]2O[C@H](CO)[C@@H](O)[C@H](O)[C@H]2O)[C@H]1O[C@@H]1O[C@H](CO)[C@@H](O)[C@H](O)[C@H]1O)C3
- UDP-alpha-D-glucose [UDP-α-D-glucose(2−)]: CHEBI:58885; formula C15H22N2O17P2, charge -2; SMILES O=c1ccn([C@@H]2O[C@H](COP(=O)([O-])OP(=O)([O-])O[C@H]3O[C@H](CO)[C@@H](O)[C@H](O)[C@H]3O)[C@@H](O)[C@H]2O)c(=O)[nH]1
- rebaudioside D: CHEBI:145022; formula C50H80O28, charge 0; SMILES C=C1C[C@@]23CC[C@H]4[C@@](C)(CCC[C@@]4(C)C(=O)O[C@@H]4O[C@H](CO)[C@@H](O)[C@H](O)[C@H]4O[C@@H]4O[C@H](CO)[C@@H](O)[C@H](O)[C@H]4O)[C@@H]2CC[C@]1(O[C@@H]1O[C@H](CO)[C@@H](O)[C@H](O[C@@H]2O[C@H](CO)[C@@H](O)[C@H](O)[C@H]2O)[C@H]1O[C@@H]1O[C@H](CO)[C@@H](O)[C@H](O)[C@H]1O)C3
- UDP [UDP(3−)]: CHEBI:58223; formula C9H11N2O12P2, charge -3; SMILES O=c1ccn([C@@H]2O[C@H](COP(=O)([O-])OP(=O)([O-])[O-])[C@@H](O)[C@H]2O)c(=O)[nH]1
- H(+) [hydron]: CHEBI:15378; formula H, charge 1; SMILES [H+]
Reaction SMILES (left to right): [H][C@]12CC[C@]34CC(=C)[C@](O[C@@H]5O[C@H](CO)[C@@H](O)[C@H](O[C@@H]6O[C@H](CO)[C@@H](O)[C@H](O)[C@H]6O)[C@H]5O[C@@H]5O[C@H](CO)[C@@H](O)[C@H](O)[C@H]5O)(CC[C@@]3([H])[C@]1(C)CCC[C@@]2(C)C(=O)O[C@@H]1O[C@H](CO)[C@@H](O)[C@H](O)[C@H]1O)C4.O=C1C=CN([C@@H]2O[C@H](COP(=O)([O-])OP(=O)([O-])O[C@H]3O[C@H](CO)[C@@H](O)[C@H](O)[C@H]3O)[C@@H](O)[C@H]2O)C(=O)N1>>[H][C@]12CC[C@]34CC(=C)[C@](O[C@@H]5O[C@H](CO)[C@@H](O)[C@H](O[C@@H]6O[C@H](CO)[C@@H](O)[C@H](O)[C@H]6O)[C@H]5O[C@@H]5O[C@H](CO)[C@@H](O)[C@H](O)[C@H]5O)(CC[C@@]3([H])[C@]1(C)CCC[C@@]2(C)C(=O)O[C@@H]1O[C@H](CO)[C@@H](O)[C@H](O)[C@H]1O[C@@H]1O[C@H](CO)[C@@H](O)[C@H](O)[C@H]1O)C4.O=C1C=CN([C@@H]2O[C@H](COP(=O)([O-])OP(=O)([O-])[O-])[C@@H](O)[C@H]2O)C(=O)N1.[H+]
Status: approved, chemically balanced.

Enzymes curated in Swiss-Prot (1 proteins, 1 organisms):
- Stevia rebaudiana (Stevia) (Eupatorium rebaudianum): UGT91D2, UDP-glycosyltransferase 91D2 (B3VI56; physiological direction left-to-right; experimental; PMID:27923373)

Literature: PMID:27923373

These participants make up RHEA:61768: rebaudioside A + UDP-alpha-D-glucose = rebaudioside D + UDP + H(+)
